A compound

## Properties
Formula: C20H31NO6
Exact mass: 381.2151
Mol weight: 381.46

## Classification
Phytochemical compounds > Alkaloids > Alkaloids derived from ornithine > Pyrrolizidine alkaloids

This compound is Symphytine.
KEGG compound C10409
Also called: 7-Tiglyl-9-(-)-viridiflorylretronecine

## Cross-references
CAS: 22571-95-5
PubChem: 12595
ChEBI: 9375
KNApSAcK: C00002123
J-GLOBAL: J21.378K
